Pathway figure: The mechanism of Mir20a/106a-WTX axis regulates RhoGDI/CDC42 signaling and their function in CRC progression
Paper: Mir20a/106a-WTX axis regulates RhoGDIa/CDC42 signaling and colon cancer progression. Gui-fang Zhu, et al. Nat Commun. 2019;10:112. PMC6328557, F7

Caption: The mechanism of Mir20a/106a-WTX axis regulates RhoGDI/CDC42 signaling and their function in CRC progression. In CRC cell, the aberrant high miR-20a/106a inhibits WTX expression. Without WTX, RhoGDIα could not form the stable RhoGDIα/CDC42 complex, subsequently the CDC42GDP dissociats from RhoGDIα and transforms to CDC42GTP and becomes active. Then CDC42GTP activates the downstream MRCKa-LIMK1/2-Cofilin pathway, which results in F-actin remodeling, increased cell proliferation, polarity, and migration ability, finally promots CRC progression and liver metastasis. To block miR-20a/106a could recover WTX expression. The regained WTX promots RhoGDIα/CDC42 complex formation and keeps it stability, so that CDC42 stays inactivity by keeping in the CDC42GDP type which inhibits MRCKa-LIMK1/2-Cofilin pathway, thus prevents CRC progression and liver metastasis (all the images in the figure are created by Q.-l. Z, polished by C. L and H. W.)
